MNXR166155: reaction in the MetaNetX namespace

Reaction: L-lysyl-[alpha-tubulin] + acetate = N(6)-acetyl-L-lysyl-[alpha-tubulin] + H2O
Not balanced or not checked.
Compounds:
- L-lysyl-[alpha-tubulin] (MNXM1090290; rheaG:11278)
- acetate (MNXM26; chebi:30089), C2H3O2, charge -1, SMILES CC(=O)[O-]
- N(6)-acetyl-L-lysyl-[alpha-tubulin] (MNXM1090291; rheaG:11279)
- H2O (WATER; mnx:WATER), H2O, charge 0, SMILES [H]O[H]

The same reaction in each source database:
- Rhea 21548: N(6)-acetyl-L-lysyl-[alpha-tubulin] + H2O = L-lysyl-[alpha-tubulin] + acetate
